Protein: BCL3 (BCL3 transcription coactivator)
Species: Homo sapiens
Database: PhosphoSitePlus regulatory sites
Protein type: Apoptosis; Nuclear receptor co-regulator; Oncoprotein; Transcription regulation
UniProt: P20749

Modified sites with a known effect (7):
- K21 ubiquitylation: VDLRTRPkAAGLPGA | function: protein degradation | process: transcription, altered | PMID 15469820
- K34 ubiquitylation: GAALPLRkRPLRAPS | function: protein degradation | process: transcription, altered | PMID 15469820
- S41 phosphorylation: KRPLRAPsPEPAAPR | function: protein stabilization; ubiquitination; intracellular localization | process: transcription, induced | note: nuclear localization | PMID 28689659
- S122 phosphorylation: CPMEHPLsADIAMAT | process: cell motility, induced; transcription, induced | PMID 28689659
- S402 phosphorylation: LSASPSSsPSQSPPR | function: protein degradation; molecular association, regulation; ubiquitination | process: transcription, altered; cell growth, altered | protein binding: HDAC6 (induced); HDAC3 (induced); HDAC1 (induced) | PMID 15469820
- S406 phosphorylation: PSSSPSQsPPRDPPG | function: protein degradation; molecular association, regulation; ubiquitination | process: transcription, altered; cell growth, altered | protein binding: HDAC6 (induced); HDAC3 (induced); HDAC1 (induced) | PMID 15469820
- S454 phosphorylation: PSPAPGGs_______ | process: cell motility, induced; transcription, induced | protein binding: NFkB-p100 (induced) | PMID 28689659
